SEED subsystem: At1g26220 At1g32070

Hypothesis: At1g32070 was shown to interacts with the geminivirus movement protein NSP and to acetylates viral coat protein (CP) in vitro, but not NSP. Analysis of protein-proten interaction in Synechocystis 6803 identified strong interaction of At1g32070 homolog with Tyrosine recombinase XerC (slr0733), suggestion that the "original" function of At1g32070 orthologs in plant cell (hijacked by geminivirus) is associated with replication of chloroplast chromosome (via acetylation??). Co-expression of AtNSI with At1g65260 (PLASTID TRANSCRIPTIONALLY ACTIVE protein PTAC4) indirectly supports this hypothesis

1. The Arabidopsis 2-member gene family At1g26220//At1g32070 includes:

- At1g32070: acetyltransferase AtNSI, that was shown to interacts with the geminivirus movement protein NSP (McGarry et al., 2003). It was shown "to acetylate histones, but not NSP, in vitro. Rather, AtNSI specifically acetylates the viral coat protein. AtNSI is a nuclear protein but does NOT act as a transcriptional coactivator in vitro, which distinguishes it from known eukaryotic histone acetyltransferases..." (McGarry et al., 2003).

- At1g26220: yet uncharacterized putative N-acetyltransferase (GNAT) family

2. Both proteins are predicted to be targeted to chloroplast stroma (by TargetP); At1g32070 was also detected in the nucleus (McGarry et al., 2003).

3. The At1g32070 (AtNSI) and At1g26220 homologs are present in nearly all sequence cyanobacterial genomes. Notably both proteins are located in the vicinity of each other in the genomes of Anabaena sp. and Nostoc sp.

4. Despite it's proven function as histone acetyltransferase (McGarry et al., 2003), AtNSI is much more similar on a sequence level to putative cyanobacterial acetyltransferases [encoded in this Subsystem], than to "classic" histone acetyltransferases. Furthermore, At1g26220//At1g32070 are not present in any ekaryotes other than plants and algae

5. Protein-protein interaction study in Synechocystis 6803 (Sato et al., 2007) identified a strong interaction of Tyrosine recombinase XerC (slr0733), [encoded by chromosome as well as by several cyano plasmids] with AtNSI homolog (sll0286), as well as with hypothetical protein sll0284 (containing a HAS barrel docking domain and a DUF87 domain). Homologs of both cyanobacterial interaction partners are not detectable in AT genome, however this finding might suggest that the "original" function of At1g32070 orthologs in plant cell (hijacked by geminivirus) is associated with replication of chloroplast chromosome. Co-expression of AtNSI with At1g65260 (PLASTID TRANSCRIPTIONALLY ACTIVE protein PTAC4) indirectly supports this hypothesis

6. Alternative hypothesis: Co-localization of At1g26220//At1g32070 with SecFD in Nostoc and Anabaena, and with SecA in Prochlorococci might indicate involvement in regulation of protein transport (via acetylation?)

References

1. McGarry RC, Barron YD, Carvalho MF, Hill JE, Gold D, Cheung E, Kraus WL, Lazarowitz SG. 2003. A novel Arabidopsis acetyltransferase interacts with the geminivirus movement protein NSP. - Plant Cell, 15(7):1605-18.

2. A large-scale protein protein interaction analysis in Synechocystis sp. PCC6803.
Sato S, Shimoda Y, Muraki A, Kohara M, Nakamura Y, Tabata S. DNA Res. 2007 Oct 31;14(5):207-16.